# sterile alpha motif domain-containing protein 11
KEGG ortholog K27582
Symbol: SAMD11

Functional classification
* KEGG Orthology (KO) > Brite Hierarchies > Protein families: genetic information processing > Chromosome and associated proteins
* Chromosome and associated proteins > Eukaryotic type > Histone modification proteins > Polycomb repressive complex (PRC) and associated proteins > Other PRC associated proteins

Genes in model organisms
* Homo sapiens (human): SAMD11
* Mus musculus (house mouse): Samd11
* Rattus norvegicus (rat): Samd11
* Danio rerio (zebrafish): samd11

Cross-references
* GO: 0001227

References
* Jin G et al. Identification and characterization of novel alternative splice variants of human SAMD11. Gene 530:215-21 (2013) doi:10.1016/j.gene.2013.08.033
